Organism: Homo sapiens
Assembly: Heterotetramer

Components:
RBX1 (E3 ubiquitin-protein ligase RBX1, UniProt P62877), 1 copy
SKP1 (S-phase kinase-associated protein 1, UniProt P63208), 1 copy
CUL1 (Cullin-1, UniProt Q13616), 1 copy
FBXL2 (F-box/LRR-repeat protein 2, UniProt Q9UKC9), 1 copy

EC: 2.3.2.27
PDB structures: 1LDJ
Evidence: biological system reconstruction evidence based on paralogy evidence used in manual assertion (ECO:0005546)
References: PMID 23542741, PMID 11961546, PMID 15520277, PMID 33234069, PMID 34445249

Complex: SCF E3 ubiquitin ligase complex, FBXL2 variant
Complex Portal accession: CPX-3292
Also called: CRL1-FBXL2 complex; SCF-FBXL2 complex

E3 ubiquitin ligase which catalyzes the transfer of ubiquitin from an E2 enzyme to a substrate bound to a substrate receptor by promoting the formation of an isopeptide bond between the Ub carboxy-terminus and specific lysine side chains on the substrate. SCF-FBXL2 target proteins include the chromosomal passenger complex (CPX-116) AURKB (Q96GD4), CCND2 (P30279) and CCND3 (P30281), activators of the G1 phase CDKs and the transcription factor FOXM1 (Q08050), the downstream targets of which include several cell cycle regulators. The complex also acts as a crucial, pan-reactive inhibitor of TRAF function by mediating their ubiquitination and degradation in epithelia and human monocytes. FBXL2 can be modified by O-GlcNAcylation, which suppresses FOXM1 degradation and contributes to gastric cancer pathogenesis

Properties: The cullin protein (CUL1) acts as an assembly factor that provides a scaffold for assembly of a RING box-domain protein (RBX1), the adaptor protein (SKP1) and a substrate receptor. CUL1 consists of an N-terminal helical region that adopts a long stalk-like structure and binds the SKP1-F box protein, and a C-terminal globular domain that binds RBX1. CUL1 binds the SKP1-F box protein complex through the N-terminal portion of its first cullin repeat interacting with both SKP1 and the F-box motif

Gene Ontology: regulation of inflammatory response (GO:0050727); ubiquitin binding (GO:0043130); SCF-dependent proteasomal ubiquitin-dependent protein catabolic process (GO:0031146); SCF ubiquitin ligase complex (GO:0019005); ubiquitin protein ligase activity (GO:0061630)